Caption: Met biosynthetic branch of the Asp pathway.
Paper: Role of Homoserine Transacetylase as a New Target for Antifungal Agents . Ishac Nazi, et al. Antimicrob Agents Chemother. 2007 May;51(5):1731-1736. PMC1855549, F1
Pathway figure: Met biosynthetic branch of the Asp pathway
